TRPV1: pathway-derived functional interactions
Reactome functional interaction network. Organism: Homo sapiens.

- TRPV1 is acted on by [activation] HRAS, KRAS, NRAS, PIK3CA, PIK3R1, SRC.
- TRPV1 is functionally linked, without direction, to [same complex, shared input] NGF, NTRK1, PLCG1.